OptFlux repository model iBif452: Ferrichrome
Organism: an organism that the file does not name
5 reactions and 1 gene.

1. ferrichrome transport via ABC system (periplasm) (FECRMabcpp), EC 3.6.3.34
   ATP_C10H16N5O13P3 [cytosol] + H2O_H2O [cytosol] + Ferrichrome [extraorganism] => ADP_C10H15N5O10P2 [cytosol] + H+ [cytosol] + Phosphate_H3O4P [cytosol] + Ferrichrome [cytosol]
   Genes: BIFADO_01254

2. Ferrichrome reductase (FECRMR1)
   Flavin adenine dinucleotide reduced_C27H35N9O15P2 + 2 Ferrichrome => 2 H+ + Flavin adenine dinucleotide oxidized_C27H33N9O15P2 + 2 Fe2+_Fe + 2 Ferrichrome minus Fe(III)_C27H42N9O12  (cytosol)
   Genes: BIFADO_01254

3. ferrichrome (minus Fe) secretion (to periplasm) (FECRMUtpp)
   H+ [extraorganism] + Ferrichrome minus Fe(III)_C27H42N9O12 [cytosol] => H+ [cytosol] + Ferrichrome minus Fe(III)_C27H42N9O12 [extraorganism]
   Genes: BIFADO_01254

4. Ferrichrome reductase (FECRMR2)
   Reduced FMN_C17H21N4O9P + 2 Ferrichrome => 2 H+ + FMN_C17H21N4O9P + 2 Fe2+_Fe + 2 Ferrichrome minus Fe(III)_C27H42N9O12  (cytosol)
   Genes: BIFADO_01254

5. Ferrichrome reductase (FECRMR3)
   Reduced riboflavin_C17H22N4O6 + 2 Ferrichrome => 2 H+ + Riboflavin_C17H20N4O6 + 2 Fe2+_Fe + 2 Ferrichrome minus Fe(III)_C27H42N9O12  (cytosol)
   Genes: BIFADO_01254